MNXR179165: Triosephosphate isomerase

Reaction: sn-glycero-3-phospho-1D-myo-inositol (MNXM1517) = dihydroxyacetone phosphate (MNXM77)
Not balanced or not checked.
Compounds:
- sn-glycero-3-phospho-1D-myo-inositol (MNXM1517; chebi:58444), C9H18O11P, charge -1, SMILES O=P([O-])(OC[C@H](O)CO)O[C@@H]1[C@H](O)[C@H](O)[C@@H](O)[C@H](O)[C@H]1O
- dihydroxyacetone phosphate (MNXM77; chebi:57642), C3H5O6P, charge -2, SMILES O=C(CO)COP(=O)([O-])[O-]

The same reaction in each source database:
- ModelSEED rxn30201 (Triosephosphate isomerase; TPI1): sn-glycero-3-Phospho-1-inositol = Glycerone-phosphate
